Decreased, Calcium influx leads to Reduced levels of BDNF
Key event relationship 347, AOP-Wiki
Upstream event: Decreased, Calcium influx
Downstream event: Reduced levels of BDNF

Part of:
- Chronic binding of antagonist to N-methyl-D-aspartate receptors (NMDARs) during brain development leads to neurodegeneration with impairment in learning and memory in aging (AOP 12)
- Chronic binding of antagonist to N-methyl-D-aspartate receptors (NMDARs) during brain development induces impairment of learning and memory abilities (AOP 13)

Description:
Mainly, NMDA receptor activation initiates Ca2+-dependent signaling events that regulate the expression of genes involved in regulation of neuronal function including bdnf (reviewed in Cohen and Greenberg, 2008). Inhibition of NMDA receptors results in low levels of Ca2+ and decreased transcription of BDNF and consequently to low level of BDNF protein production and release.

Biological plausibility:
BDNF transcription is induced by Ca2+ entering through either L type voltage gated calcium channel (L-VGCC) (Tao et al., 1998) or NMDA receptor (Tabuchi et al., 2000; Zheng et al., 2011) that can last up to 6 h. BDNF IV that is the most studied among its different exons has been shown to bind three Ca2+ elements within the regulatory region (reviewed in Zheng et al., 2012). One of these Ca2+ elements binds to CREB facilitating transcription. However, more transcription factors rather than only CREB are implicated in the transcription process of BDNF such as NFAT (nuclear factor of activated T cell), MEF2 (myocyte enhancer factor 2) and NFκB (nuclear factor κB) (reviewed in Zheng et al., 2012). The activation of the relevant transcription factor is triggered by the initial activation of CaM kinase, cAMP/PKA and Ras/ERK1/2 pathways mediated by the elevated intracellular Ca2+. Interestingly, inhibitory studies targeting different elements of these pathways report reduction at mRNA BDNF levels (reviewed in Zheng et al., 2012).
In particular, exon IV BDNF mRNA transcription is regulated by a transcriptional silencer, methyl-CpG binding protein 2 (MeCP2), demonstrating that epigenetic alterations can also regulate BDNF transcription. Increase of intracellular Ca2+ levels phosphorylates MeCP2, which inactivates its repressor function and permits the transcription of BDNF exon IV (Chen et al., 2003; Greer and Greenberg, 2008; Tao et al., 2009; Zhou et al., 2006). Indeed, NMDA receptor activation has been shown to upregulate BDNF transcripts containing exon IV not only via Ca2+-dependent CREB but also through Ca2+ activation of MeCP2 transcription (Metsis et al., 1993; Shieh et al., 1998, Tao et al., 1998; Tabuchi et al., 2000; Chen et al., 2003; Jiang et al., 2005; Zheng et al., 2011), whereas NMDAR antagonists decrease BDNF exon IV expression (Zafra et al., 1991; Stansfield et al., 2012). Furthermore, BDNF mRNA is also targeted in different locations within the cell during the process of translation, depending on the promoter used (reviewed in Tongiorgi et al., 2006).
Interestingly, synaptic and extra-synaptic NMDARs have opposite effects on CREB: indeed calcium entry through synaptic NMDAR induced CREB activity and BDNF gene expression. In contrast, calcium entry through extra-synaptic NMDAR activates a general and dominant CREB shut-off pathway that blocked induction of BDNF expression (Hardingham et al., 2002).

Empirical evidence:
Include consideration of temporal concordance here
There is no direct evidence linking reduced levels of Ca2+ to decreased BDNF levels as they have not been ever measured both in the same study after exposure to stressors. However, there are findings that strongly link the different elements of Ca2+-dependent signalling events to transcription of BDNF.
Pb2+: Pb2+ decreases the ratio of phosphorylated versus total MeCP2 and consequently MeCP2 maintains its repressor function and prevents BDNF exon IV transcription (Stansfield et al., 2012). MeCP2 gene expression in the frontal cortex is very sensitive to Pb2+ exposure while in the hippocampus, the same gene is affected only at the higher exposure group in rat pups with blood Pb2+ levels 5.8 to 10.3 μg/dl on PND 55 (Schneider et al., 2012). In two different in vivo studies from the same research group, the use of doses of Pb2+ that result in learning and LTP deficits in rats causes decrease in phosphorylation of CREB in cerebral cortex at 14 PND and the same reduction in phosphorylation state of CREB in both cortex and hippocampus at PND 50 (Toscano et al., 2002; 2003). Interestingly, under similar experimental conditions no alteration at the phosphorylation state of CAMKII has been recorded (Toscano et al., 2005). In primary hippocampal neurons exposed to 1 μM Pb2+ for 5 days during the period of synaptogenesis (DIV7–DIV12), both the cellular and extracellular proBDNF protein levels of mBDNF decrease with the latter to smaller extend (Neal et al., 2010). In the same in vitro model, Pb2+ also decreases dendritic proBDNF protein levels throughout the length of the dendrites and causes impairment of BDNF vesicle transport to sites of release in dendritic spines (Stansfield et al., 2012). Furthermore, Pb2+ treatment resulted in a specific reduction of Bdnf exon IV and IX mRNA transcripts causing no alteration in the expression of exons I and II (Stansfield et al., 2012). Rat pups on PND 25 exposed to Pb2+ (180 and 375-ppm lead acetate in food for 30 days) demonstrated blood Pb2+ levels 5.8 to 10.3 μg/dl on PND 55 and show no change at gene levels of BDNF (Schneider et al., 2012). In mouse embryonic stem cells (ESCs), Bdnf exon IV has been found to be down-regulated in cells treated with 0.1 µM Pb, whereas Bdnf exon IX has been found up-regulated (Sánchez-Martín et al., 2013).

Uncertainties and inconsistencies:
In a gene expression study, where gene analysis has been performed in the hippocampus derived from male or female rats fed with 1500 ppm Pb2+-containing chow for 30 days beginning at weaning, two molecular networks have been identified that were different between male and female treated rats. In these networks, CREB was the highly connected node, common for both networks (Schneider et al., 2011). However, no change has been reported in the expression of bdnf gene neither in male nor in female rats treated with Pb2+ (Schneider et al., 2011).

Quantitative understanding:
Is it known how much change in the first event is needed to impact the second? Are there known modulators of the response-response relationships? Are there models or extrapolation approaches that help describe those relationships?
No enough data is available to address the questions above.

References:
Chen WG, Chang Q, Lin Y, Meissner A, West AE, Griffith EC, Jaenisch R, Greenberg ME. (2003) Derepression of BDNF transcription involves calcium-dependent phosphorylation of MeCP2. Science. 302: 885-889.
Cohen S, Greenberg ME. (2008) Communication between the synapse and the nucleus in neuronal development, plasticity and disease. Annu Rev Cell Dev Biol. 24: 183-209.
Greer PL, Greenberg ME. (2008) From synapse to nucleus: Calcium-dependent gene transcription in the control of synapse development and function. Neuron 59: 846-860.
Hardingham GE, Bading H. 2002. Coupling of extrasynaptic NMDA receptors to a CREB shut-off pathway is developmentally regulated. Biochim Biophys Acta 1600(1-2): 148-153.
Heaton MB, Mitchell JJ, Paiva M. (1999) Ethanol-induced alterations in neurotrophin expression in developing cerebellum: relationship to periods of temporal susceptibility. Alcohol Clin Exp Res. 23: 1637-1642.
Jiang X, Tian F, Mearow K, Okagaki P, Lipsky RH, Marini AM. (2005) The excitoprotective effect of N-methyl-D-aspartate receptors is mediated by a brain-derived neurotrophic factor autocrine loop in cultured hippocampal neurons. J Neurochem. 94: 713-722.
Metsis M, Timmusk T, Arenas E, Persson H. (1993) Differential usage of multiple brain-derived neurotrophic factor promoters in the rat brain following neuronal activation. Proc Natl Acad. Sci USA. 90: 8802-8806.
Neal AP, Stansfield KH, Worley PF, Thompson RE, Guilarte TR. (2010) Lead exposure during synaptogenesis alters vesicular proteins and impairs vesicular release: Potential role of NMDA receptor-dependent BDNF signaling. Toxicol Sci. 116: 249-263.
Sánchez-Martín FJ, Fan Y, Lindquist DM, Xia Y, Puga A. (2013) Lead Induces Similar Gene Expression Changes in Brains of Gestationally Exposed Adult Mice and in Neurons Differentiated from Mouse Embryonic Stem Cells. PLoS One 8: e80558.
Schneider JS, Anderson DW, Sonnenahalli H, Vadigepalli R. (2011) Sex-based differences in gene expression in hippocampus following postnatal lead exposure. Toxicol Appl Pharmacol. 256: 179-190.
Schneider JS, Mettil W, Anderson DW. (2012). Differential Effect of Postnatal Lead Exposure on Gene Expression in the Hippocampus and Frontal Cortex. J Mol Neurosci. 47: 76-88.
Shieh PB, Hu SC, Bobb K, Timmusk T, Ghosh A. (1998) Identification of a signaling pathway involved in calcium regulation of BDNF expression. Neuron 20: 727–740.
Stansfield KH, Pilsner JR, Lu Q, Wright RO, Guilarte TR. (2012) Dysregulation of BDNF-TrkB signaling in developing hippocampal neurons by Pb(2+): implications for an environmental basis of neurodevelopmental disorders. Toxicol Sci. 127: 277-295.
Tabuchi A, Nakaoka R, Amano K, Yukimine M, Andoh T, Kuraishi Y and Tsuda M. (2000) Differential activation of brain-derived neurotrophic factor gene promoters I and III by Ca2+ signals evoked via L-type voltage-dependent and N-methyl-D-aspartate receptor Ca2+ channels. J Biol Chem. 275: 17269-17275.Tao X, Finkbeiner S, Arnold DB, Shaywitz AJ, Greenberg ME. (1998) Ca2+ influx regulates BDNF transcription by a CREB family transcription factor-dependent mechanism. Neuron 20: 709-726.
Tao J, Hu K, Chang Q, Wu H, Sherman NE, Martinowich K, Klose RJ, Schanen C, Jaenisch R, Wang W, et al. (2009) Phosphorylation of MeCP2 at Serine 80 regulates its chromatin association and neurological function. Proc Natl Acad Sci USA. 106: 4882-4887.
Tongiorgi E, Domenici L, Simonato M. (2006) What is the biological significance of BDNF mRNA targeting in the dendrites? Clues from epilepsy and cortical development. Mol Neurobiol. 33: 17-32.
Toscano CD, Hashemzadeh-Gargari H, McGlothan JL, Guilarte TR. (2002) Developmental Pb2+ exposure alters NMDAR subtypes and reduces CREB phosphorylation in the rat brain. Brain Res Dev Brain Res. 139: 217-226.
Toscano CD, McGlothan JL, Guilarte TR. (2003) Lead exposure alters cyclic-AMP response element binding protein phosphorylation and binding activity in the developing rat brain. Brain Res. Dev. Brain Res. 145: 219-228.
Toscano CD, O'Callaghan JP, Guilarte TR. (2005) Calcium/calmodulin-dependent protein kinase II activity and expression are altered in the hippocampus of Pb2+-exposed rats. Brain Res. 1044: 51–58.
Zafra F, Castrén E, Thoenen H, Lindholm D. (1991) Interplay between glutamate and gamma-aminobutyric acid transmitter systems in the physiological regulation of brain-derived neurotrophic factor and nerve growth factor synthesis in hippocampal neurons. Proc Natl Acad Sci U S A. 88: 10037-10041.
Zheng F, Zhou X, Luo Y, Xiao H, Wayman G, Wang H. (2011) Regulation of brain-derived neurotrophic factor exon IV transcription through calcium responsive elements in cortical neurons. PLoS One 6: e28441.
Zheng F, Zhou X, Moon C, Wang H. (2012) Regulation of brain-derived neurotrophic factor expression in neurons. In J Pathophysiol Pharmacol 4: 188-200.
Zhou Z, Hong EJ, Cohen S, Zhao WN, Ho HY, Schmidt L, Chen WG, Lin Y, Savner E, Griffith EC, et al. (2006) Brain-specific phosphorylation of MeCP2 regulates activity-dependent Bdnf transcription, dendritic growth, and spine maturation. Neuron 52: 255-269.